Reaction: H2O + GDP-alpha-D-Glucose <-> GDP + beta-D-Glucose (SABIO-RK)

Escherichia coli: In phosphorous-containing anhydrides (EC 3.6.1), gmm (P32056). Source: Mutational, structural, and kinetic evidence for a dissociative mechanism in the GDP-mannose mannosyl hydrolase reaction (PMID 15966723).
  GDP-alpha-D-Glucose + H2O => beta-D-Glucose + GDP; recombinant; pH 7.2, 37 °C; concentration(unknown compound) 3.333e-09 to 6.667e-09 katal l^-1, Km(GDP-alpha-D-Glucose) 0.00087 ± 0.00019 M, kcat 1.19 ± 0.08 s^-1
  GDP-alpha-D-Glucose + H2O => beta-D-Glucose + GDP
  H2O + GDP-alpha-D-Glucose => GDP + beta-D-Glucose